Curated chemical-gene interactions, Comparative Toxicogenomics Database
Organism: Gallus gallus

The compound binds to protein:
- LYZ (PMID 18524619)

Compound: Ethylmercuric Chloride (MeSH D005034)
